Pathway: heme O biosynthesis
Organism: Baumannia cicadellinicola subsp. Homalodisca coagulata

Class: Porphyrin-containing compound metabolism

Sub-pathway: heme O from protoheme
Step 1 of 1: Protoheme IX farnesyltransferase, gene cyoE (BCI_0270), UniProt Q1LTJ4, EC 2.5.1.141
  heme b + (2E,6E)-farnesyl diphosphate + H2O = Fe(II)-heme o + diphosphate [RHEA:28070]
  Location: Cell membrane; Multi-pass membrane protein
  Evidence for the pathway: by sequence model
